MNXR201377: steroid 22S-hydroxylase

Reaction: reduced [NADPH--hemoprotein reductase] + a C28-steroid + O2 = oxidized [NADPH--hemoprotein reductase] + a (22S)-22-hydroxy C28-steroid + H2O
Not balanced or not checked.
Compounds:
- reduced [NADPH--hemoprotein reductase] (MNXM1090405; rheaG:11964)
- a C28-steroid (MNXM1376288; chebi:188921), C28H50, charge 0, SMILES CC(C)C(C)CCC(C)C1CCC2C3CCC4CCCCC4(C)C3CCC12C
- O2 (MNXM735438; chebi:15379), O2, charge 0, SMILES O=O
- oxidized [NADPH--hemoprotein reductase] (MNXM1090406; rheaG:11965)
- a (22S)-22-hydroxy C28-steroid (MNXM1376289; chebi:188922), C28H50O, charge 0, SMILES CC(C)C(C)C[C@H](O)C(C)C1CCC2C3CCC4CCCCC4(C)C3CCC21C
- H2O (WATER; mnx:WATER), H2O, charge 0, SMILES [H]O[H]
EC numbers: 1.14.14.178 (steroid 22S-hydroxylase)

The same reaction in each source database:
- Rhea 70063: a C28-steroid + reduced [NADPH--hemoprotein reductase] + O2 = a (22S)-22-hydroxy C28-steroid + oxidized [NADPH--hemoprotein reductase] + H2O + H(+)
